enabled by kcnk2a Drer
Organism: Danio rerio
Type: Gene Ontology causal activity model

Activities:
1. potassium ion leak channel activity, enabled by kcnk2a [PMID 33345771]

Gene products: kcnk2a